Kinase: Camkk1 (calcium/calmodulin-dependent protein kinase kinase 1, alpha)
Species: Mus musculus
Database: PhosphoSitePlus kinase-substrate dataset
Notation: residue and position, then seven residues on each side, with modifiable residues in lower case

Substrates (2):
- Camk1 (calcium/calmodulin-dependent protein kinase I): T177 DPGSVLstACGtPGY in Pkinase (in vivo)
- Camk1d (calcium/calmodulin-dependent protein kinase ID): T180 GKGDVMstACGtPGY in Pkinase (in vitro)
